MNXR121163: long-chain-acyl-CoA dehydrogenase

Reaction: (9Z)-hexadecenoyl-CoA + an oxidized electron-transfer flavoprotein = (2E,9Z)-hexadecadienoyl-CoA + a reduced electron-transfer flavoprotein
Not balanced or not checked.
Compounds:
- (9Z)-hexadecenoyl-CoA (MNXM1364251; chebi:61540), C37H60N7O17P3S, charge -4, SMILES CCCCCC/C=C\CCCCCCCC(=O)SCCNC(=O)CCNC(=O)[C@H](O)C(C)(C)COP(=O)([O-])OP(=O)([O-])OC[C@H]1O[C@@H](N2C=NC3=C2N=CN=C3N)[C@H](O)[C@@H]1OP(=O)([O-])[O-]
- an oxidized electron-transfer flavoprotein (MNXM53428; metacycM:ETF-Oxidized), C13H10N4O2*, charge -1, SMILES [*]CN1C2=CC(C)=C(C)C=C2N=C2C(=O)[N-]C(=O)N=C21
- (2E,9Z)-hexadecadienoyl-CoA (MNXM146680; chebi:77549), C37H58N7O17P3S, charge -4, SMILES CCCCCC/C=C\CCCCC/C=C/C(=O)SCCNC(=O)CCNC(=O)[C@H](O)C(C)(C)COP(=O)([O-])OP(=O)([O-])OC[C@H]1O[C@@H](N2C=NC3=C2N=CN=C3N)[C@H](O)[C@@H]1OP(=O)([O-])[O-]
- a reduced electron-transfer flavoprotein (MNXM2229; metacycM:ETF-Reduced), C13H13N4O2*, charge 0, SMILES [*]CN1C2=C(C=C(C)C(C)=C2)NC2=C1NC(=O)NC2=O
EC numbers: 1.3.8.8 (long-chain-acyl-CoA dehydrogenase)

The same reaction in each source database:
- MetaCyc RXN-17788: palmitoleoyl-CoA + an oxidized electron-transfer flavoprotein + H+ => (2E,9Z)-hexadec-2,9-enoyl-CoA + a reduced electron-transfer flavoprotein
- ModelSEED rxn42884: H+ + 16:1-delta9-CoA + ETF-Oxidized = ETF-Reduced + (2E,9Z)-hexadecenoyl-CoA
